MNXR185381: reaction in the MetaNetX namespace

Reaction: Alkyl-Thiols (MNXM491195) + 2-aminoprop-2-enoate (MNXM734499) = S-Alkyl-L-Cysteines (MNXM681253)
Not balanced or not checked.
Compounds:
- Alkyl-Thiols (MNXM491195; seedM:cpd22339), HS*, charge 0, SMILES [*]S[H]
- 2-aminoprop-2-enoate (MNXM734499; chebi:76565), C3H5NO2, charge 0, SMILES C=C([NH3+])C(=O)[O-]
- S-Alkyl-L-Cysteines (MNXM681253; seedM:cpd28130), C3H6NO2S*, charge 0, SMILES [*]SC[C@H]([NH3+])C(=O)[O-]

The same reaction in each source database:
- ModelSEED rxn43807: S-Alkyl-L-Cysteines = Dehydroalanine + Alkyl-Thiols
